Morphine
Canis lupus familiaris, Comparative Toxicogenomics Database, MeSH D009020

Effects on cell and tissue processes:
- Morphine results in increased histamine secretion mediated by immunoglobulin (PMID 2730232)
- Morphine results in increased histamine secretion mediated by immunoglobulin, in Plasma (PMID 6084409)
- Morphine results in decreased regulation of blood pressure, in Arteries (PMID 6084409)
- Morphine results in decreased regulation of heart rate, in Cardiovascular System (PMID 39714)
- Morphine results in increased regulation of heart rate, in Heart (PMID 236324)
- Adrenergic alpha-Antagonists inhibits the reaction [Morphine results in increased vasoconstriction], in Heart, Blood Vessels (PMID 236324)
- Morphine results in increased vasoconstriction, in Heart, Blood Vessels (PMID 236324)
- Morphine results in increased vasodilation, in Heart, Blood Vessels (PMID 236324)
